Organism: Homo sapiens

Regulation collected from pathway and interaction resources:
1. Binding partners, no direction known: CRK [DOMINO, SPIKE; PMID 17474147]; EML1 [HPRD, IntAct, SPIKE; PMID 16189514, 19060904, 17145710]; FYN [DOMINO, SPIKE; PMID 17474147]; GRB2 [DOMINO, SPIKE; PMID 17474147]; NCK1 [DOMINO, SPIKE; PMID 17474147]; PLCG1 [DOMINO, SPIKE; PMID 17474147]; SRC [DOMINO, SPIKE; PMID 17474147]

Intercellular roles and location: intracellular

Target: ISG20L2
Identifier: Q9H9L3
Protein name: Interferon-stimulated 20 kDa exonuclease-like 2